(2S)-3-(4-acetamidophenoxy)-2-hydroxy-2-methyl-N-[4-nitro-3-(trifluoromethyl)phenyl]propanamide
Type: chemical
Organism: Homo sapiens
Identifier: CHEBI:94760

Targets:
1. (2S)-3-(4-acetamidophenoxy)-2-hydroxy-2-methyl-N-[4-nitro-3-(trifluoromethyl)phenyl]propanamide (chemical) up-regulates AR by chemical activation. Other